A compound

## Properties
Formula: C6H12O9PR

## Reactions
this compound + H2O <=> Alcohol + D-Galactose 6-phosphate (R03255, EC 3.2.1.85)

Name of this compound: 6-Phospho-beta-D-galactoside
KEGG compound C03847

## Comment
Generic compound in reaction hierarchy

## Cross-references
PubChem: 6584
ChEBI: 27887
